A scenario is the conversion of a defined substrate into a defined product. Each reaction list is pooled over the scenarios named above it and their alternative paths, so a single conversion may use only some of its reactions.

Scenarios: AcetylCoA and Oxaloacetate to Oxaloacetate (paths 1, 2, 3, 4, 5, 6, 7, 8, 9, 10, 11, 12, 13, 14, 15, 16, 17, 18, 19, 20, 21, 22, 23, 24, 25, 26, 27, 28, 29, 30, 31, 32, 33, 34, 35, 36, 37, 38, 39, 40, 41, 42, 43, 44, 45, 46, 47, 48, 49, 50, 51, 52, 53, 54, 55, 56, 57, 58, 59, 60, 61, 62, 63, 64, 65, 66, 67, 68, 69, 70, 71, 72, 73, 74, 75, 76, 77, 78, 79, 80); AcetylCoA and Oxaloacetate to Oxoglutarate (8 paths); AcetylCoA and Oxaloacetate to SuccinylCoA (paths 1, 2, 3, 4, 5, 6, 7, 8, 9, 10, 11, 12, 13, 14); Fumarate to Oxaloacetate (2 paths); Oxaloacetate to Succinate (2 paths); Oxaloacetate to SuccinylCoA (6 paths); SuccinylCoA to Oxaloacetate (6 paths)
  CoA + H+ + Citrate <=> H2O + Acetyl-CoA + Oxaloacetate (EC 2.3.3.1, 2.3.3.16, 2.3.3.3)
  Oxaloacetate + FADH2 => FAD + L-Malate (EC 1.1.5.4)
  NAD + L-Malate <=> NADH + Oxaloacetate + H+ (EC 1.1.1.299, 1.1.1.37)
  ATP + CoA + Citrate <=> ADP + Phosphate + Acetyl-CoA + Oxaloacetate (EC 2.3.3.8)
  ATP + CoA + Succinate <=> ADP + Phosphate + Succinyl-CoA (EC 6.2.1.5)
  Succinyl-CoA + Dihydrolipoamide <=> CoA + S-Succinyldihydrolipoamide (EC 2.3.1.61)
  Lipoamide + 3-Carboxy-1-hydroxypropyl-ThPP <=> TPP + S-Succinyldihydrolipoamide (EC 1.2.4.2)
  2-Oxoglutarate + TPP + H+ <=> CO2 + 3-Carboxy-1-hydroxypropyl-ThPP (EC 1.2.4.2)
  CoA + Succinate + GTP <=> Phosphate + GDP + Succinyl-CoA (EC 6.2.1.4)
  CO2 + H+ + Succinyl-CoA + 2 Reducedferredoxin <=> CoA + 2-Oxoglutarate + 2 Oxidizedferredoxin (EC 1.2.7.3)
  NAD + Isocitrate <=> NADH + CO2 + 2-Oxoglutarate (EC 1.1.1.286, 1.1.1.41)
  2 H2O + NAD + 1-Pyrroline-5-carboxylate => NADH + L-Glutamate + H+ (EC 1.5.1.12)
  CoA + Succinate + ITP <=> Phosphate + Succinyl-CoA + IDP (EC 6.2.1.4)
  Citrate <=> Isocitrate (EC 4.2.1.3)
  NADP + Isocitrate <=> NADPH + H+ + Oxalosuccinate (EC 1.1.1.42)
  H+ + Oxalosuccinate => CO2 + 2-Oxoglutarate (EC 1.1.1.42, 4.1.1.-)
  Citrate <=> H2O + cis-Aconitate (EC 4.2.1.3, 4.2.1.4)
  Isocitrate <=> H2O + cis-Aconitate (EC 4.2.1.3)
  NAD + Enzyme N6-(dihydrolipoyl)lysine <=> NADH + H+ + Enzyme N6-(lipoyl)lysine (EC 1.8.1.4)
  Fumarate + FADH2 => FAD + Succinate (EC 1.3.99.1)
  L-Malate <=> H2O + Fumarate (EC 4.2.1.2)

Scenarios: AcetylCoA and Oxaloacetate to Oxaloacetate (path 81); AcetylCoA and Oxaloacetate to SuccinylCoA (path 15)
  NAD + L-Malate <=> NADH + Oxaloacetate + H+ (EC 1.1.1.299, 1.1.1.37)
  CoA + H+ + Citrate <=> H2O + Acetyl-CoA + Oxaloacetate (EC 2.3.3.1, 2.3.3.16, 2.3.3.3)
  ATP + CoA + Succinate <=> ADP + Phosphate + Succinyl-CoA (EC 6.2.1.5)
  Succinyl-CoA + Dihydrolipoamide <=> CoA + S-Succinyldihydrolipoamide (EC 2.3.1.61)
  Lipoamide + 3-Carboxy-1-hydroxypropyl-ThPP <=> TPP + S-Succinyldihydrolipoamide (EC 1.2.4.2)
  2-Oxoglutarate + TPP + H+ <=> CO2 + 3-Carboxy-1-hydroxypropyl-ThPP (EC 1.2.4.2)
  L-Malate <=> H2O + Fumarate (EC 4.2.1.2)
  Fumarate + FADH2 => FAD + Succinate (EC 1.3.99.1)
  Citrate <=> Isocitrate (EC 4.2.1.3)
  NAD + Isocitrate <=> NADH + CO2 + 2-Oxoglutarate (EC 1.1.1.286, 1.1.1.41)
  Citrate <=> H2O + cis-Aconitate (EC 4.2.1.3, 4.2.1.4)
  Isocitrate <=> H2O + cis-Aconitate (EC 4.2.1.3)
  NAD + Enzyme N6-(dihydrolipoyl)lysine <=> NADH + H+ + Enzyme N6-(lipoyl)lysine (EC 1.8.1.4)

The SEED subsystem above is TCA Cycle.